palmitoyl-CoA:L-carnitine O-palmitoyltransferase
KEGG reaction R01923

Equation
Palmitoyl-CoA + L-Carnitine <=> CoA + L-Palmitoylcarnitine

Compounds
- CoA (C00010, C21H36N7O16P3S)
- Palmitoyl-CoA (C00154, C37H66N7O17P3S)
- L-Carnitine (C00318, C7H15NO3)
- L-Palmitoylcarnitine (C02990, C23H45NO4)

Substrate-product pairs
- CoA / Palmitoyl-CoA (RC00004)
- L-Carnitine / L-Palmitoylcarnitine (RC00037)
- Palmitoyl-CoA / L-Palmitoylcarnitine (RC02816)

Pathways
- Fatty acid degradation (map00071)
- Fatty acid metabolism (map01212)

Enzymes
- carnitine O-palmitoyltransferase (EC 2.3.1.21)

Orthologs
- carnitine O-palmitoyltransferase 1, liver isoform (CPT1A, K08765): human CPT1C, CPT1A, CPT1B
- carnitine O-palmitoyltransferase 2 (CPT2, K08766): human CPT2
- carnitine O-palmitoyltransferase 1, muscle isoform (CPT1B, K19523): human CPT1B
- carnitine O-palmitoyltransferase 1, brain isoform (CPT1C, K19524): human CPT1C

Cross-references
- RHEA: 12664
